Left side:
- amikacin [amikacin(4+)]: CHEBI:84739; formula C22H47N5O13, charge 4; SMILES [NH3+]CC[C@H](O)C(=O)N[C@@H]1C[C@H]([NH3+])[C@@H](O[C@H]2O[C@H](C[NH3+])[C@@H](O)[C@H](O)[C@H]2O)[C@H](O)[C@H]1O[C@H]1O[C@H](CO)[C@@H](O)[C@H]([NH3+])[C@H]1O
- dTTP [dTTP(4−)]: CHEBI:37568; formula C10H13N2O14P3, charge -4; SMILES Cc1cn([C@H]2C[C@H](O)[C@@H](COP(=O)([O-])OP(=O)([O-])OP(=O)([O-])[O-])O2)c(=O)[nH]c1=O
Right side:
- 4'-thymidylylamikacin [4'-thymidylylamikacin(3+)]: CHEBI:233262; formula C32H59N7O20P, charge 3; SMILES Cc1cn([C@H]2C[C@H](O)[C@@H](COP(=O)([O-])O[C@H]3[C@H](O)[C@@H](O)[C@@H](O[C@H]4[C@H](O)[C@@H](O[C@H]5O[C@H](CO)[C@@H](O)[C@H]([NH3+])[C@H]5O)[C@H](NC(=O)[C@@H](O)CC[NH3+])C[C@@H]4[NH3+])O[C@@H]3C[NH3+])O2)c(=O)[nH]c1=O
- diphosphate [diphosphate(3−)]: CHEBI:33019; formula HO7P2, charge -3; SMILES O=P([O-])([O-])OP(=O)([O-])O
Reaction SMILES (left to right): [NH3+]CC[C@H](O)C(=O)N[C@@H]1C[C@H]([NH3+])[C@@H](O[C@H]2O[C@H](C[NH3+])[C@@H](O)[C@H](O)[C@H]2O)[C@H](O)[C@H]1O[C@H]1O[C@H](CO)[C@@H](O)[C@H]([NH3+])[C@H]1O.CC1=CN([C@H]2C[C@H](O)[C@@H](COP(=O)([O-])OP(=O)([O-])OP(=O)([O-])[O-])O2)C(=O)NC1=O>>CC1=CN([C@H]2C[C@H](O)[C@@H](COP(=O)([O-])O[C@H]3[C@H](O)[C@@H](O)[C@@H](O[C@H]4[C@H](O)[C@@H](O[C@H]5O[C@H](CO)[C@@H](O)[C@H]([NH3+])[C@H]5O)[C@H](NC(=O)[C@@H](O)CC[NH3+])C[C@@H]4[NH3+])O[C@@H]3C[NH3+])O2)C(=O)NC1=O.O=P([O-])([O-])OP(=O)([O-])O
Status: approved, chemically balanced.

Enzymes curated in Swiss-Prot (2 proteins, 2 organisms):
- Staphylococcus aureus: knt, Aminoglycoside nucleotidyltransferase (4') (P05057; experimental; PMID:21040710)
- Bacillus sp: knt, Aminoglycoside nucleotidyltransferase (4') (P05058; by similarity)

Literature: PMID:21040710

These participants make up RHEA:83743: amikacin + dTTP = 4'-thymidylylamikacin + diphosphate
